Pabpn1: innate immunity interactions
Curated in InnateDB. Organism: Mus musculus.

- Eed interacts with Pabpn1 (physical association). coimmunoprecipitation, stem cell, embryo, PMID 24457600; affinity chromatography technology, PMID 24457600